Reaction: H(+) [side 1] + ADP [side 1] + beta-L-fructopyranose [side 1] + phosphate [side 1] = ATP [side 1] + beta-L-fructopyranose [side 2] + H2O [side 1]
Mass and charge balanced. Transport between compartments.

The same reaction in each source database:
- ModelSEED: H2O [inside] + ATP [inside] + beta-L-fructopyranose [outside] = ADP [inside] + Phosphate [inside] + H+ [inside] + beta-L-fructopyranose [inside]

Names: monosaccharide-transporting ATPase; 3.6.3.17-RXN.ce.metaexp.CPD-10728_CPD-10728; ATP phosphohydrolase (monosaccharide-importing)
EC numbers: 3.6.3.17 (Transferred entry: 7.5.2.8)
Source identifiers: ModelSEED rxn18374
MetaNetX MNXR174696
